# Transferred to 1.13.12.16
EC 1.13.11.32
Class: Oxidoreductases > Acting on single donors with incorporation of molecular oxygen (oxygenases) > With incorporation of two atoms of oxygen

[Comment]
- Transferred entry: 2-nitropropane dioxygenase. Now EC 1.13.12.16, nitronate monooxygenase

[History]
- EC 1.13.11.32 created 1984, modified 2006, deleted 2009
